NPR1 (SGD:S000005127)
Organism: Saccharomyces cerevisiae S288C
Type: Gene Ontology causal activity model

Annotated activities:
- NPR1 acts in negative regulation of endocytosis [PMID 22118465]
- NPR1 acts in regulation of sphingolipid biosynthetic process [PMID 23363605]
- NPR1 has protein serine/threonine kinase activity [PMID 19780626]
Other statements:
- NPR1 (located in Golgi apparatus) [PMID 17095607]
- NPR1 (located in cytoplasm) [PMID 17095607]
- NPR1 (located in cytosol) [PMID 26928762]
- NPR1 (located in plasma membrane) [PMID 22118465]